Enzyme class EC 3.10.-.-: Hydrolases > Acting on sulfur-nitrogen bonds

Members:

- EC 3.10.1.-: Acting on sulfur-nitrogen bonds
